Regulon: Cobalamin regulon
Species: Synechococcus elongatus PCC 7942
Database: RegPrecise 3
Biological process: Cobalamin biosynthesis
Effector: Adenosylcobalamin
Regulator family: RF00174
Regulog: Cobalamin - Cyanobacteria
Regulator type: RNA regulatory element
Size: 6 genes in 2 operons
Method: comparative genomics reconstruction; positions are relative to the first gene's start codon

Regulated operons:
- hupE. Element: ATATAATCACTAGGC... at -166 (score 56.8). Genes: hupE (Synpcc7942_1373): HupE-UreJ family cobalt transporter.
- cobG-cbiC-cbiL-cbiGH-cbiA. Element: GCAGTGACCAGCCCC... at -235 (score 31.3). Genes: cobG (Synpcc7942_1851): Cobalamin biosynthesis protein CobG; cbiC (Synpcc7942_1852): Cobalt-precorrin-8x methylmutase (EC 5.4.1.2); cbiL (Synpcc7942_1853): Cobalt-precorrin-2 C20-methyltransferase (EC 2.1.1.130); cbiGH (Synpcc7942_1854): Cobalamin biosynthesis protein CbiG / Cobalt-precorrin-3b C17-methyltransferase; cbiA (Synpcc7942_1855): Cobyrinic acid A,C-diamide synthase.
